Organism: Homo sapiens
Source: DisGeNet, disease

Members (11):
1. CCN2, COL1A1, COL3A1, FN1, FSTL1, LOX, NPPA, NPPB, TGFB1, TGFB2, TIMP1

Category: Aortic Valve Insufficiency